One subsystem of Curated model of A. baumannii ATCC 19606 (BioModels MODEL2406250008), a genome-scale metabolic model of Acinetobacter baumannii ATCC 19606 = CIP 70.34 = JCM 6841: 3 reactions and 2 genes.

1. glucosamine-fructose-6-phosphate aminotransferase, EC 2.6.1.16
   beta-D-Fructose 6-phosphate + L-Glutamine → L-Glutamate + D-Glucosamine 6-phosphate  (cytoplasm)
   Genes: PROKKA_01293

2. glucosamine-1-phosphate N-acetyltransferase, EC 2.3.1.157
   Acetyl-CoA + alpha-D-Glucosamine 1-phosphate → N-Acetyl-D-glucosamine 1-phosphate + CoA  (cytoplasm)
   Genes: PROKKA_01292

3. UDP-N-acetylglucosamine pyrophosphorylase, EC 2.7.7.23
   UTP + N-Acetyl-D-glucosamine 1-phosphate ⇌ UDP-N-acetyl-alpha-D-glucosamine + Diphosphate  (cytoplasm)
   Genes: PROKKA_01292

Subsystem: Aminosugars metabolism